Ortholog: apoptosis regulator BAX
KEGG ortholog K02159
Symbol: BAX

[Pathways]
* EGFR tyrosine kinase inhibitor resistance (map01521)
* Endocrine resistance (map01522)
* Platinum drug resistance (map01524)
* Sphingolipid signaling pathway (map04071)
* p53 signaling pathway (map04115)
* Protein processing in endoplasmic reticulum (map04141)
* Apoptosis (map04210)
* Longevity regulating pathway (map04211)
* Apoptosis - multiple species (map04215)
* Necroptosis (map04217)
* Neurotrophin signaling pathway (map04722)
* Non-alcoholic fatty liver disease (map04932)
* AGE-RAGE signaling pathway in diabetic complications (map04933)
* Parkinson disease (map05012)
* Amyotrophic lateral sclerosis (map05014)
* Huntington disease (map05016)
* Prion disease (map05020)
* Pathways of neurodegeneration - multiple diseases (map05022)
* Pathogenic Escherichia coli infection (map05130)
* Shigellosis (map05131)
* Salmonella infection (map05132)
* Tuberculosis (map05152)
* Hepatitis C (map05160)
* Hepatitis B (map05161)
* Measles (map05162)
* Human cytomegalovirus infection (map05163)
* Influenza A (map05164)
* Human papillomavirus infection (map05165)
* Human T-cell leukemia virus 1 infection (map05166)
* Kaposi sarcoma-associated herpesvirus infection (map05167)
* Herpes simplex virus 1 infection (map05168)
* Epstein-Barr virus infection (map05169)
* Human immunodeficiency virus 1 infection (map05170)
* Pathways in cancer (map05200)
* Transcriptional misregulation in cancer (map05202)
* Viral carcinogenesis (map05203)
* Colorectal cancer (map05210)
* Pancreatic cancer (map05212)
* Endometrial cancer (map05213)
* Glioma (map05214)
* Thyroid cancer (map05216)
* Basal cell carcinoma (map05217)
* Melanoma (map05218)
* Chronic myeloid leukemia (map05220)
* Small cell lung cancer (map05222)
* Non-small cell lung cancer (map05223)
* Breast cancer (map05224)
* Hepatocellular carcinoma (map05225)
* Gastric cancer (map05226)
* Lipid and atherosclerosis (map05417)

[Diseases]
* Colorectal cancer (H00020)

[Functional classification]
* KEGG Orthology (KO) > Brite Hierarchies > Protein families: genetic information processing > Mitochondrial biogenesis
* KEGG Orthology (KO) > Brite Hierarchies > Protein families: signaling and cellular processes > Transporters
* Mitochondrial biogenesis > Mitochondrial quality control factors > Mitochondrial dynamics > Fission and Fusion factors
* Transporters > Other transporters > Pores ion channels

[Genes in model organisms]
* Homo sapiens (human): BAX
* Mus musculus (house mouse): Bax
* Rattus norvegicus (rat): Bax, Bax-ps1, Bax-ps2
* Danio rerio (zebrafish): LOC100004321, baxa, zgc:153993

[Cross-references]
* TC: 1.A.21.1.2

[References]
* Oltvai ZN et al. Bcl-2 heterodimerizes in vivo with a conserved homolog, Bax, that accelerates programmed cell death. Cell 74:609-19 (1993) PMID:8358790
* Ruiz-Vela A et al. Proapoptotic BAX and BAK control multiple initiator caspases. EMBO Rep 6:379-85 (2005) doi:10.1038/sj.embor.7400375
* Gavathiotis E et al. BAX activation is initiated at a novel interaction site. Nature 455:1076-81 (2008) doi:10.1038/nature07396
